IRF2: innate immunity interactions
Curated in InnateDB. Organism: Homo sapiens.

- IRF2 physically associates with the IL4 promoter (physical association; IL4 DNA). chromatin immunoprecipitation assay, T cell, peripheral blood mononuclear cell, PMID 12479817
- IRF2 physically associates with the IL4 promoter (physical association; IL4 DNA). electrophoretic mobility shift assay, T cell, peripheral blood mononuclear cell, PMID 12479817